A compound

[Properties]
  Formula: C8H12N4OS2
  Exact mass: 244.0453
  Mol weight: 244.3371

This compound is CGP 52608.
KEGG compound C15629

[Cross-references]
  CAS: 87958-67-6
  PubChem: 17396619
  ChEBI: 79994
  NIKKAJI: J640.255K
